GNG7 (guanine nucleotide binding protein (G protein), gamma 7)
Signalling relations curated in SPIKE. Organism: Homo sapiens.

Member of: G-gamma proteins (family)
Interacts with: ACP6 (IP) [PMID 16169070]; GNB5 (IP) [PMID 16189514]; ACTN2 (IP) [PMID 16713569]; GNB1 (IP) [PMID 16189514]; MPP3 (IP) [PMID 16169070]